Candidate Homo sapiens genes, from OCR of the figure and alias matching: DDT, AIR, PRDM16, PPARG

Caption: Environmental pollutant-induced obesity and metabolic diseases: involvement of BAT impairment. (A) Perinatal exposure to DDT in mice elicited reductions in mRNA expression of: (1) proteins involved in substrates transporters: glucose transporter type 4 (Glut4) and carnitine palmitoyltransferase 2 (Cpt2); (2) proteins involved in substrate utilization: adipose triglyceride lipase (Pnpla) and lipoprotein lipase (Lpl); (3) proteins involved in thermogenesis: iodothyronine type II deiodinase (Dio2, which encodes the enzyme that locally activates thyroid hormones through the deiodination of T4 to T3) and peroxisome proliferative activated receptor gamma coactivator 1 alpha (Ppargc1a, a master regulator in the thermogenesis), associated with an increase in the expression of twistrelated protein 1 (Twist1), a negative regulator of Ppargc1a. (La Merrill et al., ). Ppargc1a reduction may induce insulin resistance (Kleiner et al., ). No variation was found in Ucp1 mRNA expression (La Merrill et al., ). Aryl hydrocarbon receptor (AhR) deficiency induced increases in BAT thermogenic genes expressions: UCP1, PPARγ coactivator 1 α (PGC1α) and PR domain containing 16 (PRDM16) (Xu et al., ). DDT/DDE may have pro-inflammatory effect by inducing NF-κB activation and tumor necrosis factor α (TNFα) production (Kim et al., ) which in turn may activate aryl hydrocarbon receptor (AhR) signaling pathway. (B) Long term exposure to PM2.5 has the following impact on BAT: (1) decreased BAT weight and mitochondrial size; (2) increased mitochondrial dysfunction and oxidative stress; (3) decreased Ucp1 and Pgc-1α gene expression and Ucp1 protein content. The effects on WAT were: (1) decreased mitochondrial number; (2) decreased Ucp1, Prdm16, Pgc-1α, and Pparg2 gene expression and UCP1 protein content. (Xu et al., ). PM2.5 is associated with BAT inflammation through the increased expression of interleukin-6 (IL6) and tumor necrosis factor α (TNFα), which negatively regulate BAT development by inducing apoptosis (Porras et al., ; Valladares et al., ; Liu et al., ). BAT inflammation was associated to decrease in ser437 phosphorylation of AKT and the impairment of insulin signaling in BAT (Xu et al., ). PM2.5 also induced low increase in hypothalamic TNFα concentration which lead to the activation only of TNF receptor 1 (TNFR1), which has opposite effect to TNFR2 by decreasing BAT function (Chen and Palmer, ).
Paper: Environmental Pollutants Effect on Brown Adipose Tissue. Ilaria Di Gregorio, et al. Front Physiol. 2018;9:1891. PMC6333681, F1
Pathway figure: Environmental pollutant-induced obesity and metabolic diseases: involvement of BAT impairment
